# EHLTING_HORMONE_8H_DBM-FEEDING_UP

Organism: Arabidopsis thaliana
Source: PlantGSEA

Upwnregulated by 8hr hormone related genes affected by DBM feeding. (TableS2a PubmedID:18400103)

Background Plants are exposed to attack from a large variety of herbivores. Feeding insects can induce substantial changes of the host plant transcriptome. Arabidopsis thaliana has been established as a relevant system for the discovery of genes associated with response to herbivory, including genes for specialized (i.e. secondary) metabolism as well as genes involved in plant-insect defence signalling.Results Using a 70-mer oligonulceotide microarray covering 26,090 gene-specific elements, we monitored changes of the Arabidopsis leaf transcriptome in response to feeding by diamond back moth (DBM; Plutella xylostella) larvae. Analysis of samples from a time course of one hour to 24 hours following onset of DBM feeding revealed almost three thousand (2,881) array elements (including 2,671 genes with AGI annotations) that were differentially expressed (>2-fold; p[t-test] < 0.05) of which 1,686 also changed more than twofold in expression between at least two time points of the time course with p(ANOVA) < 0.05. While the majority of these transcripts were up-regulated within 8 h upon onset of insect feeding relative to untreated controls, cluster analysis identified several distinct temporal patterns of transcriptome changes. Many of the DBM-induced genes fall into ontology groups annotated as stress response, secondary metabolism and signalling. Among DBM-induced genes associated with plant signal molecules or phytohormones, genes associated with octadecanoid signalling were clearly overrepresented. We identified a substantial number of differentially expressed genes associated with signal transduction in response to DBM feeding, and we compared there expression profiles with those of previously reported transcriptome responses induced by other insect herbivores, specifically Pieris rapae, Frankliniella occidentalis, Bemisia tabaci,Myzus persicae, and Brevicoryne brassicae. Conclusion Arabidopsis responds to feeding DBM larvae with a drastic reprogramming of the transcriptome, which has considerable overlap with the response induced by other insect herbivores. Based on a meta-analysis of microarray Data we identified groups of transcription factors that are either affected by NA forms of biotic or abiotic stress including DBM feeding or, alternatively, were responsive to DBM herbivory but not to most other forms of stress

Genes (50):
- ACS4 (1-aminocyclopropane-1-carboxylate synthase 4)
- ACS8 (1-amino-cyclopropane-1-carboxylate synthase 8)
- ADC2 (arginine decarboxylase 2)
- AOC1 (allene oxide cyclase 1)
- AOC3 (allene oxide cyclase 3)
- AOC4 (allene oxide cyclase 4)
- AOS (allene oxide synthase)
- AT1G77330 (2-oxoglutarate (2OG) and Fe(II)-dependent oxygenase superfamily protein)
- AT2G21200 (SAUR-like auxin-responsive protein family)
- AT2G30810 (Gibberellin-regulated family protein)
- AT3G12830 (SAUR-like auxin-responsive protein family)
- AT4G12410 (SAUR-like auxin-responsive protein family)
- AT4G22620 (SAUR-like auxin-responsive protein family)
- AT4G34770 (SAUR-like auxin-responsive protein family)
- AT4G34790 (SAUR-like auxin-responsive protein family)
- AT5G03310 (SAUR-like auxin-responsive protein family)
- CKX2 (cytokinin oxidase 2)
- CKX4 (cytokinin oxidase 4)
- CKX6 (cytokinin oxidase/dehydrogenase 6)
- CYP83B1 (cytochrome P450, family 83, subfamily B, polypeptide 1)
- DFL1 (Auxin-responsive GH3 family protein)
- ERD10 (Dehydrin family protein)
- GA2OX6 (gibberellin 2-oxidase 6)
- GH3.17 (Auxin-responsive GH3 family protein)
- GH3.3 (Auxin-responsive GH3 family protein)
- HVA22D (HVA22 homologue D)
- IAA19 (indole-3-acetic acid inducible 19)
- IAA29 (indole-3-acetic acid inducible 29)
- IAA34 (indole-3-acetic acid inducible 34)
- IAA7 (indole-3-acetic acid 7)
- ILL3 (IAA-leucine-resistant (ILR1)-like 3)
- ILL6 (IAA-amino acid hydrolase ILR1-like 6)
- ILR1 (Peptidase M20/M25/M40 family protein)
- JAR1 (Auxin-responsive GH3 family protein)
- KNAT2 (homeobox knotted-like protein)
- LOX2 (lipoxygenase 2)
- LOX3 (lipoxygenase 3)
- LOX4 (PLAT/LH2 domain-containing lipoxygenase family protein)
- LTP3 (lipid transfer protein 3)
- MP (Transcriptional factor B3 family protein / auxin-responsive factor AUX/IAA-like protein)
- NCED2 (nine-cis-epoxycarotenoid dioxygenase 2)
- OBP1 (OBF binding protein 1)
- OPCL1 (OPC-8:0 CoA ligase1)
- OPR1 (12-oxophytodienoate reductase 1)
- OPR2 (12-oxophytodienoate reductase 2)
- OPR3 (oxophytodienoate-reductase 3)
- RD20 (Caleosin-related family protein)
- SAL1 (SAL1 phosphatase-like protein)
- SUR1 (Tyrosine transaminase family protein)
- TAT3 (tyrosine aminotransferase 3)

Authors: Liming Lai and Xijin Ge
Collection: Literature
